CPD-190 (cpd24361) in ModelSEED biochemistry

formula C88H145NO12P2, charge -2, mass 1471.0; SMILES CC(=O)N[C@H]1[C@@H](OP(=O)([O-])OP(=O)([O-])OCCC(C)CC/C=C(/C)CC/C=C(/C)CC/C=C(/C)CC/C=C(/C)CC/C=C(/C)CC/C=C(/C)CC/C=C(/C)CC/C=C(/C)CC/C=C(/C)CC/C=C(/C)CC/C=C(/C)CC/C=C(/C)CC/C=C(\C)CC/C=C(\C)CCC=C(C)C)O[C@H](CO)[C@@H](O)[C@@H]1O; InChIKey PJOHRMFBCONSHW-VVMSOZENSA-L

Synonyms: N-acetyl-alpha-D-glucosaminyldiphosphodolichol

MetaCyc CPD-190

Formed in:
- UDP-N-acetylglucosamine + DOLICHOLP <=> UMP + CPD-190 (rxn17718, EC 2.7.8.15)
Consumed in:
- UDP-N-acetylglucosamine + CPD-190 <=> UDP + H+ + NN-DIACETYLCHITOBIOSYLDIPHOSPHODOLICHO (rxn17519, EC 2.4.1.141)